Biosynthesis of antibiotics in Sungouiella intermedia (part 1 of 2)
Subsystem of sintGEM, a genome-scale metabolic model of Sungouiella intermedia. It holds 272 reactions and 166 genes.

1. 2-deoxy-D-arabino-heptulosonate 7-phosphate synthetase, EC 2.5.1.54
   D-erythrose 4-phosphate + H2O + phosphoenolpyruvate => 7-phospho-2-dehydro-3-deoxy-D-arabino-heptonic acid + phosphate  (mitochondrion)
   Genes: YDR035W or YBR249C
   KEGG R01826; MetaNetX MNXR97218

2. 2-oxo-4-methyl-3-carboxypentanoate decarboxylation, EC 2.6.1.42
   (2S)-2-isopropyl-3-oxosuccinate + H+ => 4-methyl-2-oxopentanoate + CO2  (cytoplasm)
   Genes: YHR208W
   KEGG R01652; MetaNetX MNXR102180

3. 4-methyl-2-oxopentanoate decarboxylase, EC 4.1.1.-
   4-methyl-2-oxopentanoate + H+ => 3-methylbutanal + CO2  (cytoplasm)
   Genes: YDL080C or YDL080C
   Evidence: PMID 12902239
   MetaNetX MNXR95033

4. aldehyde dehydrogenase (isoamyl alcohol, NAD), EC 1.1.1.-, 1.1.1.1, 1.1.1.284
   3-methylbutanal + H+ + NADH => isoamylol + NAD  (cytoplasm)
   Genes: YMR083W or YMR083W or YMR083W or YDL168W
   Evidence: PMID 12702265
   KEGG R05685; MetaNetX MNXR95720

5. aldehyde dehydrogenase (isoamyl alcohol, NADP), EC 1.1.1.2
   3-methylbutanal + H+ + NADPH => isoamylol + NADP(+)  (cytoplasm)
   Genes: YCR105W or YCR105W
   Evidence: PMID 11742541, 12423374
   KEGG R05686; MetaNetX MNXR95721

6. aldehyde dehydrogenase (acetaldehyde, NADP), EC 1.2.1.4
   acetaldehyde + H2O + NADP(+) => acetate + 2 H+ + NADPH  (cytoplasm)
   Genes: YER073W
   Evidence: PMID 15256563
   KEGG R00711; MetaNetX MNXR95750

7. acetyl-CoA synthetase, EC 6.2.1.1
   acetate + ATP + CoA => acetyl-CoA + AMP + diphosphate  (cytoplasm)
   Genes: YAL054C or YAL054C
   Evidence: PMID 8910545
   KEGG R00235; MetaNetX MNXR95413

8. acetyl-CoA C-acetyltransferase, EC 2.3.1.9
   2 acetyl-CoA <=> acetoacetyl-CoA + CoA  (cytoplasm)
   Genes: YPL028W
   MetaNetX MNXR95194

9. hydroxymethylglutaryl CoA synthase, EC 2.3.3.10
   acetoacetyl-CoA + acetyl-CoA + H2O => 3-hydroxy-3-methylglutaryl-CoA + CoA + H+  (cytoplasm)
   Genes: YML126C
   KEGG R01978; MetaNetX MNXR107257

10. hydroxymethylglutaryl CoA reductase, EC 1.1.1.34
   3-hydroxy-3-methylglutaryl-CoA + 2 H+ + 2 NADPH => (R)-mevalonate + CoA + 2 NADP(+)  (cytoplasm)
   Genes: YML075C
   KEGG R02082; MetaNetX MNXR107304

11. mevalonate kinase (atp), EC 2.7.1.36
   (R)-mevalonate + ATP => (R)-5-phosphomevalonic acid + ADP + H+  (cytoplasm)
   Genes: YMR208W
   KEGG R02245; MetaNetX MNXR101495

12. phosphomevalonate kinase, EC 2.7.4.2
   (R)-5-phosphomevalonic acid + ATP => (R)-5-diphosphomevalonic acid + ADP  (cytoplasm)
   Genes: YMR220W
   KEGG R03245; MetaNetX MNXR103043

13. mevalonate pyrophoshate decarboxylase, EC 4.1.1.33
   (R)-5-diphosphomevalonic acid + ATP => ADP + CO2 + isopentenyl diphosphate + phosphate  (cytoplasm)
   Genes: YNR043W
   KEGG R01121; MetaNetX MNXR97776

14. dimethylallyltranstransferase, EC 2.5.1.1, 2.5.1.10
   isopentenyl diphosphate + prenyl diphosphate(3-) => diphosphate + geranyl diphosphate  (cytoplasm)
   Genes: YJL167W
   KEGG R01658; MetaNetX MNXR97512

15. geranyltranstransferase, EC 2.5.1.1, 2.5.1.10
   geranyl diphosphate + isopentenyl diphosphate => farnesyl diphosphate + diphosphate  (cytoplasm)
   Genes: YJL167W
   KEGG R02003; MetaNetX MNXR99634

16. farnesyltranstransferase, EC 2.5.1.-, 2.5.1.1, 2.5.1.10, 2.5.1.29
   farnesyl diphosphate + isopentenyl diphosphate => geranylgeranyl diphosphate + diphosphate  (cytoplasm)
   Genes: YPL069C
   Evidence: PMID 7665600
   KEGG R02061; MetaNetX MNXR99650

17. squalene synthase, EC 2.5.1.21
   2 farnesyl diphosphate + H+ + NADPH => 2 diphosphate + NADP(+) + squalene  (cytoplasm)
   Genes: YHR190W
   KEGG R06223; MetaNetX MNXR104529

18. aldehyde dehydrogenase (indole-3-acetaldehyde, NADP), EC 1.2.1.4
   H2O + indol-3-ylacetaldehyde + NADP(+) => 2 H+ + indole-3-acetate + NADPH  (cytoplasm)
   Genes: YER073W
   MetaNetX MNXR95746

19. C-3 sterol dehydrogenase, EC 1.1.1.170
   NADP(+) + zymosterol intermediate 1c => CO2 + H+ + NADPH + zymosterol intermediate 2  (cytoplasm)
   Genes: YGL001C
   Evidence: PMID 22194828

20. C-3 sterol keto reductase (zymosterol), EC 1.1.1.270
   H+ + NADPH + zymosterol intermediate 2 => NADP(+) + zymosterol  (cytoplasm)
   Genes: YLR100W
   MetaNetX MNXR123719

21. glucose 6-phosphate dehydrogenase, EC 1.1.1.49
   D-glucose 6-phosphate + NADP(+) => 6-O-phosphono-D-glucono-1,5-lactone + H+ + NADPH  (cytoplasm)
   Genes: YNL241C
   Evidence: PMID 2269430
   KEGG R00835; MetaNetX MNXR99907

22. 6-phosphogluconolactonase, EC 3.1.1.31
   6-O-phosphono-D-glucono-1,5-lactone + H2O => 6-phospho-D-gluconate + H+  (cytoplasm)
   Genes: YGR248W
   Evidence: PMID 14454532
   KEGG R02035; MetaNetX MNXR102539

23. phosphogluconate dehydrogenase, EC 1.1.1.44
   6-phospho-D-gluconate + NADP(+) => CO2 + D-ribulose 5-phosphate + NADPH  (cytoplasm)
   Genes: YGR256W
   Evidence: PMID 24626
   KEGG R01528; MetaNetX MNXR100389

24. ribose-5-phosphate isomerase, EC 5.3.1.6
   D-ribulose 5-phosphate <=> ribose-5-phosphate  (cytoplasm)
   Genes: YOR095C
   Evidence: PMID 9763699
   MetaNetX MNXR104084

25. phosphopentomutase, EC 5.4.2.2, 5.4.2.7
   alpha-D-ribose 1-phosphate(2-) <=> ribose-5-phosphate  (cytoplasm)
   Genes: YKL127W or YMR278W
   MetaNetX MNXR103115

26. phosphoribosylpyrophosphate synthetase, EC 2.7.6.1
   ATP + ribose-5-phosphate => AMP + H+ + PRPP  (cytoplasm)
   Genes: (YKL181W and YBL068W) or (YKL181W and YHL011C) or (YBL068W and YOL061W)
   Evidence: PMID 10212224
   MetaNetX MNXR103215

27. anthranilate phosphoribosyltransferase, EC 2.4.2.18
   anthranilate + PRPP => diphosphate + N-(5-phospho-beta-D-ribosyl)anthranilate  (cytoplasm)
   Genes: YDR354W
   KEGG R01073; MetaNetX MNXR95842

28. phosphoribosylanthranilate isomerase, EC 5.3.1.24
   N-(5-phospho-beta-D-ribosyl)anthranilate => 1-(2-carboxyphenylamino)-1-deoxy-D-ribulose 5-phosphate  (cytoplasm)
   Genes: YDR007W
   Evidence: PMID 348687
   KEGG R03509; MetaNetX MNXR103156

29. indole-3-glycerol-phosphate synthase, EC 4.1.1.48, 4.1.3.27
   1-(2-carboxyphenylamino)-1-deoxy-D-ribulose 5-phosphate + H+ => 1-C-(indol-3-yl)glycerol 3-phosphate + CO2 + H2O  (cytoplasm)
   Genes: YKL211C
   Evidence: PMID 6323449
   KEGG R03508; MetaNetX MNXR100814

30. tryptophan synthase (indoleglycerol phosphate), EC 4.2.1.20
   1-C-(indol-3-yl)glycerol 3-phosphate + L-serine => glyceraldehyde 3-phosphate + H2O + L-tryptophan  (cytoplasm)
   Genes: YGL026C
   Evidence: PMID 6342605
   MetaNetX MNXR132685

31. fructose-bisphosphate aldolase, EC 4.1.2.13
   D-fructose 1,6-bisphosphate <=> dihydroxyacetone phosphate + glyceraldehyde 3-phosphate  (cytoplasm)
   Genes: YKL060C
   Evidence: PMID 8435847
   MetaNetX MNXR124532

32. D-fructose 1-phosphate D-glyceraldehyde-3-phosphate-lyase, EC 4.1.2.13
   D-fructose 1-phosphate <=> D-glyceraldehyde + dihydroxyacetone phosphate  (cytoplasm)
   Genes: YKL060C
   KEGG R02568; MetaNetX MNXR99460

33. sedoheptulose 1,7-bisphosphate D-glyceraldehyde-3-phosphate-lyase, EC 4.1.2.13
   sedoheptulose 1,7-bisphosphate <=> D-erythrose 4-phosphate + dihydroxyacetone phosphate  (cytoplasm)
   Genes: YKL060C
   KEGG R01829; MetaNetX MNXR99461

34. 3-deoxy-D-arabino-heptulosonate 7-phosphate synthetase, EC 2.5.1.54
   D-erythrose 4-phosphate + H2O + phosphoenolpyruvate => 7-phospho-2-dehydro-3-deoxy-D-arabino-heptonic acid + phosphate  (cytoplasm)
   Genes: YBR249C or YDR035W
   Evidence: PMID 2880280
   KEGG R01826; MetaNetX MNXR97218

35. 3-dehydroquinate synthase, EC 1.1.1.25, 2.5.1.19, 2.7.1.71, 4.2.1.10, 4.2.3.4
   7-phospho-2-dehydro-3-deoxy-D-arabino-heptonic acid => 3-dehydroquinate + phosphate  (cytoplasm)
   Genes: YDR127W
   Evidence: PMID 6355828
   KEGG R03083; MetaNetX MNXR97447

36. 3-dehydroquinate dehydratase, EC 1.1.1.25, 2.5.1.19, 2.7.1.71, 4.2.1.10, 4.2.3.4
   3-dehydroquinate => 3-dehydroshikimate + H2O  (cytoplasm)
   Genes: YDR127W
   KEGG R03084; MetaNetX MNXR97449

37. shikimate dehydrogenase, EC 1.1.1.25, 2.5.1.19, 2.7.1.71, 4.2.1.10, 4.2.3.4
   3-dehydroshikimate + H+ + NADPH => NADP(+) + shikimate  (cytoplasm)
   Genes: YDR127W
   Evidence: PMID 6355828
   KEGG R02413; MetaNetX MNXR104378

38. isocitrate dehydrogenase (NADP), EC 1.1.1.42
   isocitrate + NADP(+) => 2-oxoglutarate + CO2 + NADPH  (cytoplasm)
   Genes: YDL066W or YDL066W
   Evidence: PMID 9175438
   MetaNetX MNXR100781

39. 2-aminoadipate transaminase, EC 2.6.1.39, 2.6.1.57, 2.6.1.7
   2-oxoadipic acid + L-glutamate <=> 2-oxoglutarate + L-2-aminoadipate  (cytoplasm)
   Genes: YER152C or YGL202W or YJL060W
   Evidence: PMID 10714900, 19342587
   KEGG R01939; MetaNetX MNXR95160

40. aspartate transaminase, EC 2.6.1.1
   2-oxoglutarate + L-aspartate <=> L-glutamate + oxaloacetate  (cytoplasm)
   Genes: YLR027C or YKL106W
   Evidence: PMID 1859361
   KEGG R00355; MetaNetX MNXR96079

41. glutamate 5-kinase, EC 2.7.2.11
   ATP + L-glutamate => ADP + L-gamma-glutamyl phosphate  (cytoplasm)
   Genes: YDR300C
   KEGG R00239; MetaNetX MNXR100277

42. glutamate-5-semialdehyde dehydrogenase, EC 1.2.1.41
   H+ + L-gamma-glutamyl phosphate + NADPH => L-glutamic 5-semialdehyde + NADP(+) + phosphate  (cytoplasm)
   Genes: YOR323C
   KEGG R03313; MetaNetX MNXR99896

43. prephenate dehydrogenase (NADP), EC 1.3.1.13
   NADP(+) + prephenate => 3-(4-hydroxyphenyl)pyruvate + CO2 + NADPH  (cytoplasm)
   Genes: YBR166C
   Evidence: PMID 2697638
   KEGG R01730; MetaNetX MNXR103122

44. tyrosine transaminase, EC 2.6.1.39, 2.6.1.57
   3-(4-hydroxyphenyl)pyruvate + L-glutamate <=> 2-oxoglutarate + L-tyrosine  (cytoplasm)
   Genes: YGL202W
   Evidence: PMID 9491082, 9491083
   KEGG R00734; MetaNetX MNXR105000

45. glutamate synthase (NADH2), EC 1.4.1.14
   2-oxoglutarate + H+ + L-glutamine + NADH => 2 L-glutamate + NAD  (cytoplasm)
   Genes: YDL171C
   Evidence: PMID 9657994
   KEGG R00093; MetaNetX MNXR100289

46. histidinol-phosphate transaminase, EC 2.6.1.9
   3-(imidazol-4-yl)-2-oxopropyl dihydrogen phosphate + L-glutamate => 2-oxoglutarate + L-histidinol phosphate  (cytoplasm)
   Genes: YIL116W
   KEGG R03243; MetaNetX MNXR95852

47. isoleucine transaminase, EC 2.6.1.42
   2-oxoglutarate + L-isoleucine <=> (S)-3-methyl-2-oxopentanoate + L-glutamate  (cytoplasm)
   Genes: YHR208W
   Evidence: PMID 8798704
   KEGG R02199; MetaNetX MNXR96228

48. 3-methyl-2-oxopentanoate decarboxylase, EC 4.1.1.-, 4.1.1.1, 4.1.1.43, 4.1.1.74
   (S)-3-methyl-2-oxopentanoate + H+ => 2-methylbutanal + CO2  (cytoplasm)
   Genes: YDL080C or YDL080C
   Evidence: PMID 12902239
   KEGG R03894; MetaNetX MNXR94925

49. aldehyde dehydrogenase (2-methylbutanol, NAD), EC 1.1.1.-, 1.1.1.1, 1.1.1.284
   2-methylbutanal + H+ + NADH => 2-methylbutanol + NAD  (cytoplasm)
   Genes: YMR083W or YMR083W or YMR083W or YDL168W
   Evidence: PMID 12702265
   MetaNetX MNXR95716

50. aldehyde dehydrogenase (2-methylbutanol, NADP), EC 1.1.1.-, 1.1.1.2
   2-methylbutanal + H+ + NADPH => 2-methylbutanol + NADP(+)  (cytoplasm)
   Genes: YOR120W or YCR105W or YCR105W or YOR120W or YOR120W
   Evidence: PMID 12210903, 12423374
   MetaNetX MNXR95717

51. leucine transaminase, EC 2.6.1.42
   2-oxoglutarate + L-leucine <=> 4-methyl-2-oxopentanoate + L-glutamate  (cytoplasm)
   Genes: YHR208W
   Evidence: PMID 9748245
   KEGG R01090; MetaNetX MNXR96229

52. phenylalanine transaminase, EC 2.6.1.39, 2.6.1.57
   2-oxoglutarate + L-phenylalanine <=> keto-phenylpyruvate + L-glutamate  (cytoplasm)
   Genes: YGL202W
   Evidence: PMID 9491082, 9491083
   KEGG R00694; MetaNetX MNXR102631

53. phenylalanine transaminase, EC 2.6.1.57, 2.6.1.7
   L-phenylalanine + pyruvate <=> keto-phenylpyruvate + L-alanine  (cytoplasm)
   Genes: YHR137W
   Evidence: PMID 9491082, 9491083
   KEGG R00694; MetaNetX MNXR102631

54. tryptophan transaminase, EC 2.6.1.57, 2.6.1.7
   keto-phenylpyruvate + L-tryptophan => indole-3-pyruvate + L-phenylalanine  (cytoplasm)
   Genes: YHR137W
   Evidence: PMID 9491082, 9491083
   KEGG R00684; MetaNetX MNXR104947

55. indole-3-pyruvate decarboxylase, EC 4.1.1.-, 4.1.1.1, 4.1.1.43, 4.1.1.74
   H+ + indole-3-pyruvate => CO2 + indol-3-ylacetaldehyde  (cytoplasm)
   Genes: YDL080C or YDL080C
   Evidence: PMID 12902239
   KEGG R01974; MetaNetX MNXR100837

56. aldehyde dehydrogenase (tryptophol, NAD), EC 1.1.1.-, 1.1.1.1, 1.1.1.284
   H+ + indol-3-ylacetaldehyde + NADH => NAD + tryptophol  (cytoplasm)
   Genes: YMR083W or YMR083W or YMR083W or YDL168W
   Evidence: PMID 12702265
   KEGG R02679; MetaNetX MNXR95724

57. alanine glyoxylate aminotransferase, EC 2.6.1.44
   glyoxylate + L-alanine => L-glycine + pyruvate  (cytoplasm)
   Genes: YFL030W
   KEGG R00369; MetaNetX MNXR95618

58. glycine hydroxymethyltransferase, EC 2.1.2.1
   L-serine + THF <=> 5,10-methylenetetrahydrofolate + H2O + L-glycine  (cytoplasm)
   Genes: YBR263W or YBR263W
   Evidence: PMID 8852837
   KEGG R00945; MetaNetX MNXR100142

59. phosphoribosylglycinamidine synthetase, EC 6.3.3.1, 6.3.4.13
   5-phosphoribosylamine + ATP + L-glycine => 5-phospho-ribosyl-glycineamide + ADP + H+ + phosphate  (cytoplasm)
   Genes: YGL234W
   KEGG R04144; MetaNetX MNXR103139

60. glycinamide ribotide transformylase, EC 2.1.2.2
   10-formyl-THF + 5-phospho-ribosyl-glycineamide => 5'-phosphoribosyl-N-formylglycineamide + H+ + THF  (cytoplasm)
   Genes: YDR408C
   KEGG R04325; MetaNetX MNXR99623

61. 5'-phosphoribosylformyl glycinamidine synthetase, EC 6.3.5.3
   5'-phosphoribosyl-N-formylglycineamide + ATP + H2O + L-glutamine => 5'-phosphoribosyl-N-formylglycineamidine + ADP + H+ + L-glutamate + phosphate  (cytoplasm)
   Genes: YGR061C
   KEGG R04463; MetaNetX MNXR108904

62. phopshoribosylaminoimidazole synthetase, EC 6.3.3.1, 6.3.4.13
   5'-phosphoribosyl-N-formylglycineamidine + ATP => 5'-phosphoribosyl-5-aminoimidazole + ADP + 2 H+ + phosphate  (cytoplasm)
   Genes: YGL234W
   KEGG R04208; MetaNetX MNXR108734

63. phosphoserine transaminase, EC 2.6.1.52
   3-phospho-hydroxypyruvate + L-glutamate => 2-oxoglutarate + 3-phospho-serine  (cytoplasm)
   Genes: YOR184W
   Evidence: PMID 8017107
   KEGG R04173; MetaNetX MNXR103225

64. L-erythro-4-hydroxyglutamate:2-oxoglutarate aminotransferase, EC 2.6.1.1
   2-oxoglutarate + erythro-4-hydroxy-L-glutamic acid => 4-hydroxy-2-oxoglutarate + L-glutamate  (cytoplasm)
   Genes: YLR027C
   MetaNetX MNXR97908

65. saccharopine dehydrogenase (NADP, L-glutamate forming), EC 1.5.1.10
   H+ + L-allysine + L-glutamate + NADPH => H2O + L-saccharopine + NADP(+)  (cytoplasm)
   Genes: YNR050C
   Evidence: PMID 3123231
   KEGG R02315; MetaNetX MNXR104236

66. saccharopine dehydrogenase (NAD, L-lysine forming), EC 1.5.1.7
   H2O + L-saccharopine + NAD => 2-oxoglutarate + H+ + L-lysine + NADH  (cytoplasm)
   Genes: YIR034C
   Evidence: PMID 3928261
   KEGG R00715; MetaNetX MNXR104237

67. ornithine transaminase, EC 2.6.1.13
   2-oxoglutarate + ornithine => L-glutamate + L-glutamic 5-semialdehyde  (cytoplasm)
   Genes: YLR438W
   MetaNetX MNXR102220

68. valine transaminase, EC 2.6.1.42
   2-oxoglutarate + L-valine <=> 3-methyl-2-oxobutanoate + L-glutamate  (cytoplasm)
   Genes: YHR208W
   Evidence: PMID 9748245
   KEGG R01214; MetaNetX MNXR96230

69. 3-methyl-2-oxobutanoate decarboxylase, EC 4.1.1.-, 4.1.1.1, 4.1.1.43, 4.1.1.74
   3-methyl-2-oxobutanoate + H+ => CO2 + isobutyraldehyde  (cytoplasm)
   Genes: YDL080C or YDL080C
   Evidence: PMID 12902239
   MetaNetX MNXR94922

70. aldehyde dehydrogenase (isobutyl alcohol, NAD), EC 1.1.1.-, 1.1.1.1, 1.1.1.284
   H+ + isobutyraldehyde + NADH => isobutanol + NAD  (cytoplasm)
   Genes: YMR083W or YMR083W or YMR083W or YDL168W
   Evidence: PMID 12702265
   MetaNetX MNXR95718

71. aldehyde dehydrogenase (isobutyl alcohol, NADP), EC 1.1.1.2
   H+ + isobutyraldehyde + NADPH => isobutanol + NADP(+)  (cytoplasm)
   Genes: YCR105W or YCR105W
   Evidence: PMID 11742541, 12423374
   MetaNetX MNXR95719

72. tryptophan transaminase, EC 2.6.1.39, 2.6.1.57
   2-oxoglutarate + L-tryptophan => indole-3-pyruvate + L-glutamate  (cytoplasm)
   Genes: YGL202W
   Evidence: PMID 9491082, 9491083
   KEGG R00684; MetaNetX MNXR104947

73. phosphoserine phosphatase (L-serine), EC 3.1.3.3
   3-phospho-serine + H2O => L-serine + phosphate  (cytoplasm)
   Genes: YGR208W
   Evidence: PMID 1326413
   KEGG R00582; MetaNetX MNXR103260

74. cystathionine beta-synthase, EC 4.2.1.22
   L-homocysteine + L-serine => H2O + L-cystathionine  (cytoplasm)
   Genes: YGR155W
   Evidence: PMID 10766767
   KEGG R01290; MetaNetX MNXR97019

75. cystathionine g-lyase, EC 4.4.1.1
   H2O + L-cystathionine => 2-oxobutanoate + ammonium + L-cysteine  (cytoplasm)
   Genes: YAL012W
   Evidence: PMID 1577698
   MetaNetX MNXR97012

76. cystathionine gamma-synthase, EC 2.5.1.48
   L-cysteine + O-acetyl-L-homoserine => acetate + H+ + L-cystathionine  (cytoplasm)
   Genes: YML082W
   Evidence: PMID 10821189
   KEGG R03217; MetaNetX MNXR95637

77. O-succinylhomoserine lyase (L-cysteine), EC 4.4.1.1
   L-cysteine + O-succinyl-L-homoserine <=> H+ + L-cystathionine + succinate  (cytoplasm)
   Genes: YML082W or YAL012W
   Evidence: PMID 8511969
   KEGG R03260; MetaNetX MNXR104380

78. L-serine deaminase, EC 4.3.1.17, 4.3.1.19
   L-serine => ammonium + pyruvate  (cytoplasm)
   Genes: YCL064C or YCL064C
   Evidence: PMID 2194168
   MetaNetX MNXR104339

79. pyruvate decarboxylase, EC 4.1.1.-, 4.1.1.1, 4.1.1.43, 4.1.1.74
   H+ + pyruvate => acetaldehyde + CO2  (cytoplasm)
   Genes: YDL080C or YDL080C
   KEGG R00224; MetaNetX MNXR103379

80. acetaldehyde condensation, EC 4.1.1.-, 4.1.1.1, 4.1.1.43, 4.1.1.74
   2 acetaldehyde => (R)-acetoin  (cytoplasm)
   Genes: YDL080C or YDL080C
   Evidence: PMID 12902239
   MetaNetX MNXR95211

81. pyruvate decarboxylase (acetoin-forming), EC 4.1.1.-, 4.1.1.1, 4.1.1.43, 4.1.1.74
   acetaldehyde + H+ + pyruvate => (R)-acetoin + CO2  (cytoplasm)
   Genes: YDL080C or YDL080C
   Evidence: PMID 12902239
   MetaNetX MNXR103380

82. alcohol dehydrogenase, (acetaldehyde to ethanol), EC 1.1.1.1
   acetaldehyde + H+ + NADH => ethanol + NAD  (cytoplasm)
   Genes: YMR083W or YMR083W or YMR083W
   Evidence: PMID 12499363
   KEGG R00754; MetaNetX MNXR95725

83. alcohol dehydrogenase (ethanol to acetaldehyde), EC 1.1.1.1
   ethanol + NAD => acetaldehyde + H+ + NADH  (cytoplasm)
   Genes: YMR083W or YMR083W or YMR083W
   Evidence: PMID 12702265
   KEGG R00754; MetaNetX MNXR95725

84. tyrosine transaminase, EC 2.6.1.57, 2.6.1.7
   3-(4-hydroxyphenyl)pyruvate + L-alanine <=> L-tyrosine + pyruvate  (cytoplasm)
   Genes: YHR137W
   Evidence: PMID 9491082, 9491083
   KEGG R00734; MetaNetX MNXR105000

85. phosphoribosylaminoimidazolecarboxamide formyltransferase, EC 2.1.2.3, 3.5.4.10
   10-formyl-THF + AICAR <=> phosphoribosyl-formamido-carboxamide + THF  (cytoplasm)
   Genes: YMR120C
   KEGG R04560; MetaNetX MNXR95639

86. inosine monophosphate cyclohydrolase, EC 2.1.2.3, 3.5.4.10
   phosphoribosyl-formamido-carboxamide <=> H2O + IMP  (cytoplasm)
   Genes: YMR120C
   KEGG R01127; MetaNetX MNXR100783

87. phosphoenolpyruvate carboxykinase, EC 4.1.1.49
   ATP + oxaloacetate => ADP + CO2 + phosphoenolpyruvate  (cytoplasm)
   Genes: YKR097W
   KEGG R00341; MetaNetX MNXR103099

88. 3-phosphoshikimate 1-carboxyvinyltransferase, EC 1.1.1.25, 2.5.1.19, 2.7.1.71, 4.2.1.10, 4.2.3.4
   3-phosphoshikimic acid + phosphoenolpyruvate => 5-O-(1-carboxyvinyl)-3-phosphoshikimic acid + phosphate  (cytoplasm)
   Genes: YDR127W
   Evidence: PMID 6355828
   KEGG R03460; MetaNetX MNXR103226

89. chorismate synthase, EC 4.2.3.5
   5-O-(1-carboxyvinyl)-3-phosphoshikimic acid => chorismate + phosphate  (cytoplasm)
   Genes: YGL148W
   Evidence: PMID 8971708
   KEGG R01714; MetaNetX MNXR96709

90. anthranilate synthase, EC 4.1.3.27
   chorismate + L-glutamine => anthranilate + H+ + L-glutamate + pyruvate  (cytoplasm)
   Genes: YER090W and YKL211C
   Evidence: PMID 8001582
   KEGG R00986; MetaNetX MNXR95843

91. chorismate mutase, EC 5.4.99.5
   chorismate => prephenate  (cytoplasm)
   Genes: YPR060C
   Evidence: PMID 3027508
   KEGG R01715; MetaNetX MNXR96708

92. prephenate dehydratase, EC 4.2.1.51
   H+ + prephenate => CO2 + H2O + keto-phenylpyruvate  (cytoplasm)
   Genes: YNL316C
   Evidence: PMID 7502583
   KEGG R01373; MetaNetX MNXR103123

93. enolase, EC 4.2.1.11
   2-phospho-D-glyceric acid <=> H2O + phosphoenolpyruvate  (cytoplasm)
   Genes: YPL281C or Seq_1398 or YPL281C
   Evidence: PMID 7520111
   KEGG R00658; MetaNetX MNXR97932

94. pyruvate kinase, EC 2.7.1.40
   ADP + H+ + phosphoenolpyruvate => ATP + pyruvate  (cytoplasm)
   Genes: YOR347C
   Evidence: PMID 6185493
   KEGG R00200; MetaNetX MNXR103371

95. L-aminoadipate-semialdehyde dehydrogenase (NADPH), EC 1.2.1.31, 1.2.1.95, 2.7.8.7
   ATP + H+ + L-2-aminoadipate + NADPH => AMP + diphosphate + L-allysine + NADP(+)  (cytoplasm)
   Genes: YBR115C and YGL154C
   Evidence: PMID 3928261
   MetaNetX MNXR95156

96. shikimate kinase, EC 1.1.1.25, 2.5.1.19, 2.7.1.71, 4.2.1.10, 4.2.3.4
   ATP + shikimate => 3-phosphoshikimic acid + ADP + H+  (cytoplasm)
   Genes: YDR127W
   Evidence: PMID 6355828
   KEGG R02412; MetaNetX MNXR104379

97. transaldolase, EC 2.2.1.2
   glyceraldehyde 3-phosphate + sedoheptulose 7-phosphate <=> D-erythrose 4-phosphate + D-fructose 6-phosphate  (cytoplasm)
   Genes: YLR354C
   Evidence: PMID 8300619
   MetaNetX MNXR124173

98. transketolase 2, EC 2.2.1.1
   D-erythrose 4-phosphate + D-xylulose 5-phosphate <=> D-fructose 6-phosphate + glyceraldehyde 3-phosphate  (cytoplasm)
   Genes: YBR117C or YBR117C
   MetaNetX MNXR124172

99. glucose-6-phosphate isomerase, EC 5.3.1.9
   D-glucose 6-phosphate <=> D-fructose 6-phosphate  (cytoplasm)
   Genes: YBR196C
   Evidence: PMID 8435847
   KEGG R00771; MetaNetX MNXR106678

100. glutamine-fructose-6-phosphate transaminase, EC 2.6.1.16
   D-fructose 6-phosphate + L-glutamine => alpha-D-glucosamine 6-phosphate + L-glutamate  (cytoplasm)
   Genes: YKL104C
   Evidence: PMID 2656689
   KEGG R00768; MetaNetX MNXR106675

101. phosphoglucosamine mutase, EC 5.4.2.3
   alpha-D-glucosamine 1-phosphate <=> alpha-D-glucosamine 6-phosphate  (cytoplasm)
   Genes: YEL058W
   Evidence: PMID 8174553
   KEGG R02060; MetaNetX MNXR102526

102. mannose-6-phosphate isomerase, EC 5.3.1.8
   D-mannose 6-phosphate <=> D-fructose 6-phosphate  (cytoplasm)
   Genes: YER003C
   KEGG R00772; MetaNetX MNXR106679

103. phosphofructokinase, EC 2.7.1.11
   ATP + D-fructose 6-phosphate => ADP + D-fructose 1,6-bisphosphate + H+  (cytoplasm)
   Genes: YGR240C or YGR240C
   Evidence: PMID 3007939
   KEGG R00756; MetaNetX MNXR106666

104. fructose-bisphosphatase, EC 3.1.3.11
   D-fructose 1,6-bisphosphate + H2O => D-fructose 6-phosphate + phosphate  (cytoplasm)
   Genes: YLR377C
   KEGG R00762; MetaNetX MNXR106670

105. glyceraldehyde-3-phosphate dehydrogenase, EC 1.2.1.12
   glyceraldehyde 3-phosphate + NAD + phosphate <=> 1,3-bisphospho-D-glycerate + H+ + NADH  (cytoplasm)
   Genes: YJR009C or YJR009C
   Evidence: PMID 3905788
   MetaNetX MNXR100040

106. diphosphoglyceromutase, EC 5.4.2.11
   1,3-bisphospho-D-glycerate <=> 2,3-bisphospho-D-glyceric acid + H+  (cytoplasm)
   Genes: YKL152C
   Evidence: PMID 6313356
   KEGG R01662; MetaNetX MNXR107112

107. phosphoglycerate kinase, EC 2.7.2.3
   1,3-bisphospho-D-glycerate + ADP <=> 3-phosphonato-D-glycerate(3-) + ATP  (cytoplasm)
   Genes: YCR012W
   Evidence: PMID 6347186
   KEGG R01512; MetaNetX MNXR102538

108. phosphoglycerate dehydrogenase, EC 1.1.1.399, 1.1.1.95
   3-phosphonato-D-glycerate(3-) + NAD => 3-phospho-hydroxypyruvate + H+ + NADH  (cytoplasm)
   Genes: YIL074C
   Evidence: PMID 12525494
   KEGG R01513; MetaNetX MNXR102527

109. phosphoglycerate mutase, EC 5.4.2.11
   3-phosphonato-D-glycerate(3-) <=> 2-phospho-D-glyceric acid  (cytoplasm)
   Genes: YOR283W or YKL152C
   Evidence: PMID 3033435
   KEGG R01518; MetaNetX MNXR102547

110. transketolase 1, EC 2.2.1.1
   D-xylulose 5-phosphate + ribose-5-phosphate <=> glyceraldehyde 3-phosphate + sedoheptulose 7-phosphate  (cytoplasm)
   Genes: YBR117C or YBR117C
   Evidence: PMID 8268320
   MetaNetX MNXR104868

111. triose-phosphate isomerase, EC 5.3.1.1
   dihydroxyacetone phosphate <=> glyceraldehyde 3-phosphate  (cytoplasm)
   Genes: YDR050C
   Evidence: PMID 6759603
   MetaNetX MNXR104918

112. phosphofructokinase (s7p), EC 2.7.1.11
   ATP + sedoheptulose 7-phosphate => ADP + H+ + sedoheptulose 1,7-bisphosphate  (cytoplasm)
   Genes: YGR240C or YGR240C
   KEGG R01843; MetaNetX MNXR102510

113. sedoheptulose bisphosphatase, EC 3.1.3.37
   sedoheptulose 1,7-bisphosphate => phosphate + sedoheptulose 7-phosphate  (cytoplasm)
   Genes: YKR043C
   Evidence: PMID 21663798, 22672422
   KEGG R01845; MetaNetX MNXR104279

114. phosphoribosylpyrophosphate amidotransferase, EC 2.4.2.14
   H2O + L-glutamine + PRPP => 5-phosphoribosylamine + diphosphate + L-glutamate  (cytoplasm)
   Genes: YMR300C
   KEGG R01072; MetaNetX MNXR100287

115. ribulose 5-phosphate 3-epimerase, EC 5.1.3.1
   D-ribulose 5-phosphate <=> D-xylulose 5-phosphate  (cytoplasm)
   Genes: YJL121C
   Evidence: PMID 9032985
   KEGG R01529; MetaNetX MNXR104083

116. S-adenosyl-methionine delta-24-sterol-c-methyltransferase, EC 2.1.1.41
   S-adenosyl-L-methionine + zymosterol => fecosterol + H+ + S-adenosyl-L-homocysteine  (cytoplasm)
   Genes: YML008C
   KEGG R04427; MetaNetX MNXR104270

117. C-8 sterol isomerase, EC 5.-.-.-
   fecosterol => episterol  (cytoplasm)
   Genes: YMR202W
   KEGG R07497; MetaNetX MNXR96432

118. C-5 sterol desaturase, EC 1.14.19.20
   episterol + H+ + NADPH + oxygen => ergosta-5,7,24(28)-trien-3beta-ol + 2 H2O + NADP(+)  (cytoplasm)
   Genes: YLR056W
   MetaNetX MNXR126641

119. C-22 sterol desaturase (NADP), EC 1.14.19.41
   ergosta-5,7,24(28)-trien-3beta-ol + H+ + NADPH + oxygen => ergosta-5,7,22,24(28)-tetraen-3beta-ol + 2 H2O + NADP(+)  (cytoplasm)
   Genes: YMR015C
   MetaNetX MNXR123636

120. mevalonate kinase (ctp), EC 2.7.1.36
   (R)-mevalonate + CTP => (R)-5-phosphomevalonic acid + CDP + H+  (cytoplasm)
   Genes: YMR208W
   MetaNetX MNXR101496

121. nucleoside diphosphate kinase, EC 2.7.4.6
   ATP + CDP => ADP + CTP  (cytoplasm)
   Genes: YKL067W
   KEGG R00570; MetaNetX MNXR101936

122. mevalonate kinase (gtp), EC 2.7.1.36
   (R)-mevalonate + GTP => (R)-5-phosphomevalonic acid + GDP + H+  (cytoplasm)
   Genes: YMR208W
   MetaNetX MNXR101497

123. mevalonate kinase (UTP), EC 2.7.1.36
   (R)-mevalonate + UTP => (R)-5-phosphomevalonic acid + H+ + UDP  (cytoplasm)
   Genes: YMR208W
   MetaNetX MNXR101498

124. homoserine O-trans-acetylase, EC 2.3.1.31
   acetyl-CoA + L-homoserine => CoA + O-acetyl-L-homoserine  (cytoplasm)
   Genes: YNL277W
   Evidence: PMID 16232856
   KEGG R01776; MetaNetX MNXR100736

125. O-acetylhomoserine (thiol)-lyase, EC 2.5.1.47, 2.5.1.49
   methanethiol + O-acetyl-L-homoserine => acetate + H+ + L-methionine  (cytoplasm)
   Genes: YLR303W
   Evidence: PMID 15042590
   KEGG R00651; MetaNetX MNXR95634

126. O-acetylhomoserine (thiol)-lyase, EC 2.5.1.47, 2.5.1.49
   hydrogen sulfide + O-acetyl-L-homoserine => acetate + H+ + L-homocysteine  (cytoplasm)
   Genes: YLR303W
   Evidence: PMID 15042590
   KEGG R01287; MetaNetX MNXR95631

127. 2-oxo-4-methyl-3-carboxypentanoate decarboxylation, EC 2.6.1.42
   (2S)-2-isopropyl-3-oxosuccinate + H+ => 4-methyl-2-oxopentanoate + CO2  (mitochondrion)
   Genes: YHR208W
   KEGG R01652; MetaNetX MNXR102180

128. leucine transaminase, EC 2.6.1.42
   2-oxoglutarate + L-leucine <=> 4-methyl-2-oxopentanoate + L-glutamate  (mitochondrion)
   Genes: YHR208W
   Evidence: PMID 8798704
   KEGG R01090; MetaNetX MNXR96229

129. acteylornithine transaminase, EC 2.6.1.11
   2-acetamido-5-oxopentanoate + L-glutamate => 2-oxoglutarate + N(2)-acetyl-L-ornithine  (mitochondrion)
   Genes: YOL140W
   KEGG R02283; MetaNetX MNXR95388

130. isoleucine transaminase, EC 2.6.1.42
   2-oxoglutarate + L-isoleucine <=> (S)-3-methyl-2-oxopentanoate + L-glutamate  (mitochondrion)
   Genes: YHR208W
   Evidence: PMID 8798704
   KEGG R02199; MetaNetX MNXR96228

131. aspartate transaminase, EC 2.6.1.1
   L-glutamate + oxaloacetate => 2-oxoglutarate + L-aspartate  (mitochondrion)
   Genes: YKL106W
   Evidence: PMID 1482685
   KEGG R00355; MetaNetX MNXR96079

132. L-erythro-4-hydroxyglutamate:2-oxoglutarate aminotransferase, EC 2.6.1.1
   2-oxoglutarate + erythro-4-hydroxy-L-glutamic acid => 4-hydroxy-2-oxoglutarate + L-glutamate  (mitochondrion)
   Genes: YKL106W
   MetaNetX MNXR97908

133. N-acteylglutamate synthase, EC 2.3.1.1, 2.3.1.35
   acetyl-CoA + L-glutamate <=> CoA + H+ + N-acetyl-L-glutamate  (mitochondrion)
   Genes: YJL071W or YMR062C
   KEGG R00259; MetaNetX MNXR95259